# Mercuric chloride (JAN)
KEGG drug D01905

Properties:
Formula: HgCl2
Exact mass: 271.9083
Mol weight: 271.50

Efficacy:
Disinfectant

Classification:
Anatomical Therapeutic Chemical (ATC) classification > D DERMATOLOGICALS > D08 ANTISEPTICS AND DISINFECTANTS > D08A ANTISEPTICS AND DISINFECTANTS > D08AK Mercurial products > D08AK03 Mercuric chloride

Comment:
Mercury compound
Same as: C13377
ATC code: D08AK03

Cross-references:
CAS: 7487-94-7
PubChem: 7848967
ChEBI: 31823
J-GLOBAL: J3.741I
